Relations of Homo sapiens ESPN in Comparative Toxicogenomics Database, through Pathway Commons
This database curates links between chemicals and genes. Its gene-to-gene pairs are inferred by rule, often only because both genes are linked to the same chemical, so the cited papers may not show a direct effect.

ESPN has its expression controlled by TGFB1 [PMID 30165855].
ESPN is affected by 17beta-estradiol [PMID 20106945, 23019147, 30165855]; 2,3,7,8-tetrachlorodibenzodioxine [PMID 22903824]; CGP 52608 [PMID 28238834]; Licochalcone B [PMID 33647349]; N(alpha)-methyl-L-tryptophan [PMID 31054353]; N-Nitrosopyrrolidine [PMID 32234424]; N-nitrosodiethylamine [PMID 21527772]; O-methyleugenol [PMID 32234424]; Resveratrol [PMID 19371625, 23557933]; Rosiglitazone [PMID 25572481]; aflatoxin B1 [PMID 20106945]; aristolochic acid A [PMID 33212167]; benzo[a]pyrene [PMID 20106945, 20127859, 27901495, 32234424]; benzo[e]pyrene [PMID 30157460]; bisphenol A [PMID 19371625, 23019147, 25181051, 30903817, 30951980, 32156529]; butanal [PMID 26079696]; caffeine [PMID 35688186]; copper(II) sulfate [PMID 19549813]; cyclosporin A [PMID 20106945, 21632981, 25562108, 27989131]; daidzein [PMID 16963248]; diethylstilbestrol [PMID 19371625]; endosulfan [PMID 26615145]; folic acid [PMID 21867686]; genistein [PMID 16963248, 19371625, 23019147, 26865667]; glycitein [PMID 16963248].
ESPN is affected by lead(0) [PMID 28903495]; methapyrilene [PMID 30157460]; methotrexate [PMID 16005536, 24449571]; paracetamol [PMID 29067470, 33387578]; quercetin [PMID 21632981]; sodium arsenite [PMID 29301061]; sulforaphane [PMID 31838189]; triclosan [PMID 30510588]; urethane [PMID 28818685]; valproic acid [PMID 29154799]; zearalenone [PMID 19371625].
ESPN is in a complex with RORA.